Causal activity model. Organism: Mus musculus.

1. activity of Kcnj11 [direct assay: PMID 18434629]
   occurs in: epithelial cell [PMID 18434629]
2. activity of Abcc9 [direct assay: PMID 18434629]
   occurs in: epithelial cell [PMID 18434629]
3. activity of Kcnj11 [direct assay: PMID 18434629]
   occurs in: epididymis [PMID 18434629]
4. activity of Abcc9 [direct assay: PMID 18434629]
   occurs in: epididymis [PMID 18434629]
5. activity of Kcnj11 [direct assay: PMID 18434629]
   occurs in: cytoplasm [PMID 18434629]
6. activity of Abcc9 [direct assay: PMID 18434629]
   occurs in: cytoplasm [PMID 18434629]
7. activity of Kcnj11 [direct assay: PMID 18434629]
   occurs in: spermatozoon [PMID 18434629]
8. activity of Abcc9 [direct assay: PMID 18434629]
   occurs in: spermatozoon [PMID 18434629]

Gene products: Abcc9, Kcnj11

Model: Abcc9, Kcnj11 mouse PMID:18434629